Relations of Homo sapiens PLPP5 in Comparative Toxicogenomics Database, through Pathway Commons
This database curates links between chemicals and genes. Its gene-to-gene pairs are inferred by rule, often only because both genes are linked to the same chemical, so the cited papers may not show a direct effect.

PLPP5 has its expression controlled by NOG [PMID 27188386].
PLPP5 is affected by 17beta-estradiol [PMID 20106945, 23019147]; 17beta-hydroxy-5alpha-androstan-3-one [PMID 29581250]; 2,2',4,4'-Tetrabromodiphenyl ether [PMID 19095052]; CGP 52608 [PMID 28238834]; Copper [PMID 20971185]; all-trans-retinoic acid [PMID 33167477]; arsenite(3-) [PMID 23974009]; belinostat [PMID 27188386]; benzo[a]pyrene diol epoxide I [PMID 19150397]; bisphenol A [PMID 21786754, 30903817]; carbamazepine [PMID 25979313]; cisplatin [PMID 27392435]; copper(II) sulfate [PMID 19549813]; cyclosporin A [PMID 19770486, 20106945, 21632981, 25562108, 27989131]; decabromodiphenyl ether [PMID 24834073]; deoxynivalenol [PMID 31863870]; dexamethasone [PMID 25047013]; diuron [PMID 21551480, 35967413]; dorsomorphin [PMID 27188386]; doxorubicin [PMID 29803840]; entinostat [PMID 27188386]; genistein [PMID 26865667]; sodium arsenite [PMID 28595984, 34032870]; sunitinib [PMID 31533062]; thapsigargin [PMID 22378314, 29453283].
PLPP5 is affected by trichostatin A [PMID 24935251, 26272509, 27188386]; tunicamycin [PMID 22378314, 29453283]; valproic acid [PMID 23179753, 24383497, 24935251, 25979313, 26272509, 27188386 and 1 more]; vorinostat [PMID 27188386].
PLPP5 is in a complex with RORA.